Adamts9 (MGI:MGI:1916320)
Organism: Mus musculus
Type: Gene Ontology causal activity model

Annotated activities:
- Adamts9 has endopeptidase activity [direct assay: PMID 18454205]
- Adamts9 has metallopeptidase activity [sequence orthology: GO_REF:0000008]
- Adamts9 acts causally upstream of or within regulation of developmental pigmentation [genetic interaction: PMID 18454205]
- Adamts9 acts causally upstream of or within response to bacterium [expression pattern: PMID 23012479]
- Adamts9 acts causally upstream of or within positive regulation of melanocyte differentiation (occurs in skin) [genetic interaction: PMID 18454205]
- Adamts9 acts causally upstream of or within proteolysis [sequence orthology: GO_REF:0000008]
Other statements:
- Adamts9 (located in cell surface) [direct assay: PMID 24220035]
- Adamts9 (located in extracellular matrix) [sequence orthology: GO_REF:0000008]
- Adamts9 (located in extracellular region) [direct assay: PMID 18454205]